One subsystem of iCstrKCNa01FB23 (BioModels MODEL2304270005), a genome-scale metabolic model of Corynebacterium striatum: 24 reactions and 17 genes.

reaction | equation | compartment | EC | gene rule | PMID
Phosphoacetylglucosamine mutase | N-Acetyl-D-glucosamine 6-phosphate <-> N-Acetyl-D-glucosamine 1-phosphate | cytosol | 5.4.2.3 | WP_086892051 | -
UDP-N-acetylglucosamine diphosphorylase | N-Acetyl-D-glucosamine 1-phosphate + H+ + UTP -> Diphosphate + UDP-N-acetyl-D-glucosamine | cytosol | 2.7.7.23 | WP_086891708 | -
UDP-N-acetyl-D-glucosamine 2-epimerase (Hydrolysis) | H2O + UDP-N-acetyl-D-glucosamine -> N-Acetyl-D-mannosamine + H+ + UDP | cytosol | 5.1.3.7 | WP_086890954 | -
N-acetyl-D-mannosamine kinase | N-Acetyl-D-mannosamine + ATP -> N-Acetyl-D-mannosamine 6-phosphate + ADP + H+ | cytosol | 2.7.1.60 | - | -
UDP-N-acetylglucosamine 1-carboxyvinyltransferase | Phosphoenolpyruvate + UDP-N-acetyl-D-glucosamine -> Phosphate + UDP-N-acetyl-3-O-(1-carboxyvinyl)-D-glucosamine | cytosol | 2.5.1.7 | WP_086890781 | -
UDP-N-acetylenolpyruvoylglucosamine reductase | H+ + Nicotinamide adenine dinucleotide phosphate - reduced + UDP-N-acetyl-3-O-(1-carboxyvinyl)-D-glucosamine -> Nicotinamide adenine dinucleotide phosphate + UDP-N-acetylmuramate | cytosol | 1.3.1.98 | WP_086892177 | -
Glucosamine-1-phosphate N-acetyltransferase | Acetyl-CoA + D-Glucosamine 1-phosphate -> N-Acetyl-D-glucosamine 1-phosphate + Coenzyme A + H+ | cytosol | 2.3.1.157 | WP_086891708 | -
Glutamine-fructose-6-phosphate transaminase | D-Fructose 6-phosphate + L-Glutamine -> D-Glucosamine 6-phosphate + L-Glutamate | cytosol | 2.6.1.16 | WP_086892046 | -
Phosphoglucosamine mutase | D-Glucosamine 1-phosphate <-> D-Glucosamine 6-phosphate | cytosol | 5.4.2.10 | - | -
Hexokinase (D-mannose:ATP) | ATP + D-Mannose -> ADP + H+ + D-Mannose 6-phosphate | cytosol | 2.7.1.7 | - | -
Phosphomannomutase | D-Mannose 1-phosphate <-> D-Mannose 6-phosphate | cytosol | 5.4.2.8 | WP_086891858 or WP_086892051 | -
Mannose 1 phosphate guanylyltransferase | GTP + H+ + D-Mannose 1-phosphate -> GDP-D-mannose + Diphosphate | cytosol | 2.7.7.13 | WP_086891861 | -
CDP glucose 4 6 dehydratase | CDP-glucose -> H2O + CDP-4-dehydro-6-deoxy-D-glucose | cytosol | 4.2.1.45 | - | -
Alpha-D-glucose cytidylyltransferase | CTP + D-Glucose 1-phosphate + H+ <-> Diphosphate + CDP-glucose | cytosol | 2.7.7.33 | - | -
Glucose-1-phosphate thymidylyltransferase | DTTP + D-Glucose 1-phosphate + H+ -> DTDPglucose + Diphosphate | cytosol | 2.7.7.24 | WP_086892194 | -
DTDPglucose 4,6-dehydratase | DTDPglucose -> DTDP-4-dehydro-6-deoxy-D-glucose + H2O | cytosol | 4.2.1.46 | WP_086890349 or WP_086892192 | -
DTDP-4-dehydrorhamnose 3,5-epimerase | DTDP-4-dehydro-6-deoxy-D-glucose -> DTDP-4-dehydro-6-deoxy-L-mannose | cytosol | 5.1.3.13 | - | -
DTDP-4-dehydrorhamnose reductase | DTDP-4-dehydro-6-deoxy-L-mannose + H+ + Nicotinamide adenine dinucleotide phosphate - reduced -> DTDP-L-rhamnose + Nicotinamide adenine dinucleotide phosphate | cytosol | 1.1.1.133 | WP_086892193 | -
DTDP-4-dehydrorhamnose reductase | DTDP-L-rhamnose + Nicotinamide adenine dinucleotide phosphate <-> DTDP-4-dehydro-6-deoxy-L-mannose + H+ + Nicotinamide adenine dinucleotide phosphate - reduced | cytosol | 1.1.1.133 | WP_086892193 | -
UTP-glucose-1-phosphate uridylyltransferase (irreversible) | D-Glucose 1-phosphate + H+ + UTP -> Diphosphate + UDPglucose | cytosol | 2.7.7.9 | WP_086891747 | -
UDPglucose 4-epimerase | UDPglucose <-> UDPgalactose | cytosol | 5.1.3.2 | WP_086891230 | -
UDPglucose--hexose-1-phosphate uridylyltransferase | Alpha-D-Galactose 1-phosphate + UDPglucose <-> D-Glucose 1-phosphate + UDPgalactose | cytosol | 2.7.7.12 | WP_086891924 | -
Glucose-1-phosphate adenylyltransferase | ATP + D-Glucose 1-phosphate + H+ -> ADPglucose + Diphosphate | cytosol | 2.7.7.27 | WP_086891628 | -
UDPglucose 6-dehydrogenase | H2O + 2 Nicotinamide adenine dinucleotide + UDPglucose -> 3 H+ + 2 Nicotinamide adenine dinucleotide - reduced + UDP-D-glucuronate | cytosol | 1.1.1.22 | WP_086890620 | -

Subsystem: Biosynthesis of nucleotide sugars